MetaCyc pathway: parathion degradation

2 reactions in ModelSEED biochemistry, ordered through shared intermediates.

1. rxn03721 | R05421 | H2O + DNTP => H+ + PNP + DETP | EC 3.1.8.1
2. rxn03782 | R05486 | H2O + DETP => H+ + H2S + Diethylphosphoric acid

Classes: Aromatic Compound Degradation; Degradation/Utilization/Assimilation